Target: polo like kinase 1
Class: enzyme
Family: Polo-like kinase (PLK) family
Genes: human PLK1; mouse Plk1; rat Plk1

Ligands:
1. BI-2536 (inhibitor, inhibition; pKi 8.5; human; PMID 23103095)
2. BI-2536 (inhibitor, inhibition; pIC50 9.1; human; PMID 17291758)
3. GSK-461364A (inhibitor, inhibition; pKi 9.3; human; PMID 19690138)
4. GSK579289A (inhibitor, inhibition; pIC50 8.7; human; PMID 19237286)
5. GW853606 (inhibitor, inhibition; pIC50 8.1; human; PMID 19097784)
6. MLN0905 (inhibitor, inhibition; pIC50 8.7; human; PMID 22070629)
7. Ro3280 (inhibitor, inhibition, selective; pIC50 8.5; human; PMID 22172702)
8. Ro3280 (inhibitor, inhibition, selective; pKd 10.1; human; PMID 22172702)
9. WNY0824 (inhibitor, inhibition; pIC50 7.7; human; PMID 32088495)
10. XY-06-007 (inhibitor, inhibition; pIC50 6.0; human; PMID 34700270)
11. compound 2 [PMID: 19097784] (inhibitor, inhibition; pIC50 8.7; human; PMID 19097784)
12. compound 6 [PMID: 30125504] (inhibitor, inhibition; pIC50 8.0; human; PMID 30125504)
13. dual BRD4/PLK1 inhibitor 23 (inhibitor, inhibition; pIC50 7.4; human; PMID 30125504)
14. onvansertib (inhibitor, inhibition; pIC50 8.7; human; PMID 21470862)
15. plogosertib (inhibitor, inhibition; pIC50 7.0; human)
16. volasertib (inhibitor, inhibition; pIC50 9.1; human; PMID 23103095)